Pathways involved in the generation and accumulation of Ery-S1P under normal physiological conditions
Sphingosine-1-Phosphate Regulation to Alleviate Sickle Cell Disease Severity: A Promising Therapeutic Approach. Shahanas Chathoth, et al. Saudi Med J. 2026 Jan;47(1). PMC12971115, F1

Pathways involved in the generation and accumulation of Ery-S1P under normal physiological conditions. Sphingolipid metabolism occurs in intracellular matrix in which ceramide plays a central role from which sphingosine and then S1P is generated and released to the extracellular matrix and circulatory system. Sphingosine and S1P is also generated in extracellular matrix from ceramide and secreted to the circulatory system. Sphingosine is imported to erythrocytes from the surrounding environment and get phosphorylated to S1P by the enzyme sphingosine kinase 1 (SPHK1). Intact S1P is also imported directly to the erythrocyte from the surroundings. (SMase: sphingomyelinase; SMS: sphingomyelin synthase; SPT: serine palmitoyl transferase; CK: ceramide kinase; C1PP: ceramide 1 phosphate phosphatase; GCS: glucosyl/galactosyl ceramide synthase; GCase: glucocerebrosidase; CDase: ceramidase; CerS: ceramide synthase; SPHK1: sphingosine kinase 1; SPHK2: sphingosine kinase 2; SPPase: S1P phosphatase)

Possible Homo sapiens genes, matched automatically to the figure's text: SMS, SPHK2, SPHK1
